CMP-3-deoxy-D-manno-octulosonate biosynthesis in Variovorax paradoxus (strain S110)

Class: Nucleotide-sugar biosynthesis

Sub-pathway: CMP-3-deoxy-D-manno-octulosonate from 3-deoxy-D-manno-octulosonate and CTP
Step 1 of 1: 3-deoxy-manno-octulosonate cytidylyltransferase, gene kdsB (Vapar_2639), UniProt C5CKW0, EC 2.7.7.38
  3-deoxy-alpha-D-manno-oct-2-ulosonate + CTP = CMP-3-deoxy-beta-D-manno-octulosonate + diphosphate [RHEA:23448]
  Location: Cytoplasm
  Evidence for the pathway: by sequence model
